MNXR189668: HMR 9804

Reaction: 3-hydroxypropanoyl-CoA (MNXM1363894) + NADP(+) (MNXM5) = 3-oxopropanoyl-CoA (MNXM1364254) + H(+) (MNXM1) + NADPH (MNXM738702)
Mass and charge balanced.
EC numbers: 1.1.1.-; 1.1.1.36 (acetoacetyl-CoA reductase)

The same reaction in each source database:
- BiGG HMR_9804 (HMR 9804): H+ + Nicotinamide adenine dinucleotide phosphate - reduced + 3-Oxopropionyl Coenzyme A = Nicotinamide adenine dinucleotide phosphate + 3-Hydroxypropionyl-CoA
- KEGG R04919 (3-hydroxypropionyl-CoA:NADP+ oxidoreductase): 3-Hydroxypropionyl-CoA + NADP+ <=> 3-Oxopropionyl-CoA + NADPH + H+
- MetaCyc RXN-22218: 3-hydroxypropanoyl-CoA + NADP+ <= 3-oxopropanoyl-CoA + NADPH + H+
- ModelSEED rxn03368 (3-hydroxypropionyl-CoA:NADP+ oxidoreductase; R04919): NADPH + H+ + 3-Oxopropionyl-CoA = NADP + 3-Hydroxypropanoyl-CoA
